Regulated entity: ZNF598
Type: protein
Organism: Homo sapiens
Identifier: Q86UK7
Protein name: E3 ubiquitin-protein ligase ZNF598

Curated causal relations that act on it:
1. Ub:E2 (complex: E2 conjugating enzyme, Ubiquitin) up-regulates the activity of ZNF598 by ubiquitination.
  Evidence (PMID 34199813; Homo sapiens): The ubiquitination process is mediated sequentially by three classes of enzymes consisting of a Ub-activating enzyme E1, a Ub-conjugating enzyme E2, and a Ub ligase E3. Ub is first activated by E1 in an adenosine 5′-triphosphate (ATP)-dependent manner t